ITGB5 (integrin, beta 5)
Signalling relations curated in SPIKE. Organism: Homo sapiens.

Member of: Integrins, beta (family)
Interacts with: ITGB3BP (IP) [PMID 16189514]; P2RY2 (IP) [PMID 16189514]; ANXA5 (IP) [PMID 16189514]; PAK4 (IP) [PMID 16189514]; EPS8 [PMID 12606711]; PDIA3 (IP) [PMID 17170699]; ITGA5 (IP) [PMID 16189514]; CCN1 (IP) [PMID 16189514]; LTBP1 (IP) [PMID 16713569]; TNS2 [PMID 12606711]; RACK1 (IP) [PMID 16189514]